A KEGG ortholog group

Diseases:
* Limb-girdle muscular dystrophy (H00593)

Functional classification:
* KEGG Orthology (KO) > Brite Hierarchies > Protein families: genetic information processing > Chaperones and folding catalysts
* Chaperones and folding catalysts > Other chaperones and cochaperones > Others

Name of this ortholog: torsin-1A-interacting protein
KEGG ortholog K23001
Symbol: TOR1AIP

Genes in model organisms:
* Homo sapiens (human): TOR1AIP2, TOR1AIP1
* Mus musculus (house mouse): Tor1aip1
* Rattus norvegicus (rat): Tor1aip1, Tor1aip2
* Danio rerio (zebrafish): si:dkeyp-82a1.6, zgc:112962

References:
* Goodchild RE and Dauer WT. The AAA+ protein torsinA interacts with a conserved domain present in LAP1 and a novel ER protein. J Cell Biol 168:855-62 (2005) doi:10.1083/jcb.200411026
